chrodrimanin F (cpd39100) in ModelSEED biochemistry

formula C25H34O6, charge 0; SMILES C[C@@H]1Cc2c3c(cc(O)c2C(=O)O1)O[C@@]1(C)[C@@H](O)C[C@H]2C(C)(C)[C@@H](O)CC[C@]2(C)[C@@H]1C3; InChIKey YMGGKEHLQJSJSU-CJVWRCMMSA-N

ChEBI 156415

Formed in:
- NADPH + O2 + H+ + 3-hydroxypentacecilide A => H2O + NADP + chrodrimanin F (rxn55825)
Consumed in:
- Sulfur-Acceptors + chrodrimanin F <=> 2 H+ + Donor-H2 + chrodrimanin H (rxn55840)